5,6-dihydroxy-2-(4-hydroxyphenyl)-7-methoxy-4H-1-benzopyran-4-one (cpd31677) in ModelSEED biochemistry

formula C16H11O6, charge -1, mass 300.267; SMILES COc1cc2oc(-c3ccc(O)cc3)cc(=O)c2c([O-])c1O; InChIKey UWARRXZVZDFPQU-UHFFFAOYSA-M

Synonyms: scutellarein 7-methyl ether; sorbifolin

MetaCyc CPD-15630

Formed in:
- O2 + Genkwanin + Reduced flavin <=> H2O + H+ + Flavin + 5,6-dihydroxy-2-(4-hydroxyphenyl)-7-methoxy-4H-1-benzopyran-4-one (rxn41137)
Consumed in:
- S-Adenosyl-L-methionine + 5,6-dihydroxy-2-(4-hydroxyphenyl)-7-methoxy-4H-1-benzopyran-4-one <=> S-Adenosyl-homocysteine + H+ + Scrophulein (rxn46800)
- 2 S-Adenosyl-L-methionine + 5,6-dihydroxy-2-(4-hydroxyphenyl)-7-methoxy-4H-1-benzopyran-4-one <=> 2 S-Adenosyl-homocysteine + 2 H+ + 4H-1-Bbenzopyran-4-one, 5-hydroxy-6,7-dimethoxy-2-(4-methoxyphenyl)- (rxn47040)
- S-Adenosyl-L-methionine + 5,6-dihydroxy-2-(4-hydroxyphenyl)-7-methoxy-4H-1-benzopyran-4-one <=> S-Adenosyl-homocysteine + H+ + 5,6-dihydroxy-7-methoxy-2-(4-methoxyphenyl)-4H- (rxn48093)